Organism: Mycobacterium sp. (strain MCS)

Sub-pathway: (R)-pantoate from 3-methyl-2-oxobutanoate
Step 1 of 2: 3-methyl-2-oxobutanoate hydroxymethyltransferase, gene panB (Mmcs_3332), UniProt Q1B6P5, EC 2.1.2.11
  (6R)-5,10-methylene-5,6,7,8-tetrahydrofolate + 3-methyl-2-oxobutanoate + H2O = 2-dehydropantoate + (6S)-5,6,7,8-tetrahydrofolate [RHEA:11824]
  Cofactors: Mg(2+)
  Location: Cytoplasm
  Function: Catalyzes the reversible reaction in which hydroxymethyl group from 5,10-methylenetetrahydrofolate is transferred onto alpha-ketoisovalerate to form ketopantoate.
  Evidence for the pathway: by sequence model

Sub-pathway: beta-alanine from L-aspartate
Step 1 of 1: Aspartate 1-decarboxylase, gene panD (Mmcs_4761), UniProt Q1B2L9, EC 4.1.1.11
  L-aspartate + H(+) = beta-alanine + CO2 [RHEA:19497]
  Cofactors: pyruvate
  Location: Cytoplasm
  Evidence for the pathway: by sequence model

Sub-pathway: (R)-pantothenate from (R)-pantoate and beta-alanine
Step 1 of 1: Pantothenate synthetase, gene panC (Mmcs_4762), UniProt Q1B2L8, EC 6.3.2.1
  (R)-pantoate + beta-alanine + ATP = (R)-pantothenate + AMP + diphosphate + H(+) [RHEA:10912]
  Location: Cytoplasm
  Evidence for the pathway: by sequence model

Pathway: (R)-pantothenate biosynthesis (cofactor biosynthesis) in Mycobacterium sp. (strain MCS).
